MNXR137511: Fatty-Acid-Ligase-AMP--mycolic-acid

Reaction: cis-cyclopropane-keto-meroacid-1-ACP + AMP = cis-cyclopropane-keto-meroacid-1-AMP + ACP
Not balanced or not checked.

The same reaction in each source database:
- ModelSEED rxn13468 (Fatty-Acid-Ligase-AMP--mycolic-acid; FAMPL6): AMP + 2 H+ + cis-cyclopropane-keto-meroacid-1-ACP = ACP + cis-cyclopropane-keto-meroacid-1-AMP
